3,3'-diindolylmethane
organism not stated, Comparative Toxicogenomics Database, MeSH C016392

3,3'-diindolylmethane binds to protein:
- AHR (PMID 22287322)

3,3'-diindolylmethane results in decreased susceptibility to protein:
- TNF (PMID 22290291)

Interactions in context:
- [3,3'-diindolylmethane binds to AHR protein] which affects the localization of AHR protein (PMID 22287322)
- 3,3'-diindolylmethane inhibits the reaction [TNF protein affects the localization of RELA protein] (PMID 22290291)

Effects on cell and tissue processes:
- 3,3'-diindolylmethane results in increased apoptotic process, in Mammary Glands, Animal (PMID 16580691)
- 3,3'-diindolylmethane results in decreased cell cycle, in Mammary Glands, Animal (PMID 16580691)
